Organisms with evidence: Escherichia coli str. K-12 substr. MG1655, Saccharomyces cerevisiae, Homo sapiens
Source: MetaCyc

Reaction steps:
1. 5-phospho-α-D-ribose 1-diphosphate + L-glutamine + H2O <=> 5-phospho-β-D-ribosylamine + diphosphate + L-glutamate (EC 2.4.2.14)
   enzyme: amidophosphoribosyltransferase [Escherichia coli], encoded by purF (b2312); cofactors: Mg2+; activated by GDP, GTP; inhibited by 6-diazo-5-oxo-L-norleucine, p-mercuribenzoate, L-2-amino-4-oxo-5-chloropentanoate, iodoacetamide, AMP (competitive), ADP, GMP (competitive), IMP, GMP (allosteric), XMP; located in cytosol
   enzyme: phosphoribosylpyrophosphate amidotransferase [Saccharomyces cerevisiae], encoded by ADE4 (YMR300C); cofactors: Mg2+; inhibited by GTP, Co2+, Zn2+, Fe2+, Ca2+, ITP, ATP, AMP (allosteric), ADP (competitive)
   enzyme: amidophosphoribosyltransferase [Homo sapiens], encoded by PPAT (Q06203)
   enzyme: phosphoribosylpyrophosphate amidotransferase [Saccharomyces cerevisiae], encoded by ADE4 (YMR300C); cofactors: Mg2+; inhibited by ITP, GTP, ATP, AMP (allosteric), Co2+, Ca2+, Zn2+, ADP (competitive), Fe2+
2. 5-phospho-β-D-ribosylamine + ATP + glycine => H+ + ADP + phosphate + N1-(5-phospho-β-D-ribosyl)glycinamide (EC 6.3.4.13)
   enzyme: phosphoribosylglycinamide ligase [Homo sapiens], encoded by GART (P22102); located in cytoplasm
   enzyme: phosphoribosylglycinamidine synthetase [Saccharomyces cerevisiae], encoded by ADE5,7 (YGL234W); cofactors: Mg2+, K+; inhibited by AMP (competitive)
   enzyme: phosphoribosylamine—glycine ligase [Escherichia coli], encoded by purD (b4005); inhibited by 5-phospho-β-D-ribosylamine (competitive), β-alanine (competitive), adenosine 5'[β,γ-methylene]triphosphate (competitive); located in cytosol
3. an N10-formyltetrahydrofolate + N1-(5-phospho-β-D-ribosyl)glycinamide <=> a tetrahydrofolate + N2-formyl-N1-(5-phospho-β-D-ribosyl)glycinamide + H+ (EC 2.1.2.2)
   enzyme: phosphoribosylglycinamide formyltransferase [Escherichia coli], encoded by purN (b2500); inhibited by β-thiogardideazafolate, N10-formyl-2,4-diaminodideazafolate, N10-(bromoacetyl)-5,8-dideazafolate; located in cytosol
   enzyme: phosphoribosylglycinamide formyltransferase [Saccharomyces cerevisiae], encoded by ADE8 (YDR408C)
   enzyme: phosphoribosylglycinamide formyltransferase [Homo sapiens], encoded by GART (P22102); located in cytoplasm
4. ATP + N2-formyl-N1-(5-phospho-β-D-ribosyl)glycinamide + L-glutamine + H2O => H+ + L-glutamate + ADP + phosphate + 2-(formamido)-N1-(5-phospho-β-D-ribosyl)acetamidine (EC 6.3.5.3)
   enzyme: phosphoribosylformylglycinamidine synthase [Homo sapiens], encoded by PFAS (O15067); located in cytoplasm
   enzyme: phosphoribosylformylglycinamidine synthetase [Saccharomyces cerevisiae], encoded by ADE6 (YGR061C); located in cytoplasm
   enzyme: phosphoribosylformylglycinamide synthetase [Escherichia coli], encoded by purL (b2557); cofactors: Mg2+; located in cytosol
5. ATP + 2-(formamido)-N1-(5-phospho-β-D-ribosyl)acetamidine => H+ + ADP + phosphate + 5-amino-1-(5-phospho-β-D-ribosyl)imidazole (EC 6.3.3.1)
   enzyme: phosphoribosylaminoimidazole synthetase [Homo sapiens], encoded by GART (P22102); located in cytoplasm
   enzyme: phosphoribosylformylglycinamidine cyclo-ligase [Saccharomyces cerevisiae], encoded by ADE5,7 (YGL234W); cofactors: Mg2+, K+; inhibited by AMP (competitive)
   enzyme: phosphoribosylformylglycinamide cyclo-ligase [Escherichia coli], encoded by purM (b2499); cofactors: K+, Mg2+; inhibited by ADP, 5-amino-1-(5-phospho-β-D-ribosyl)imidazole, phosphate, ADP (competitive); located in cytosol

Genes (12): purF, ADE4, PPAT, GART, ADE5,7, purD, purN, ADE8, PFAS, ADE6, purL, purM

This is the pathway 5-aminoimidazole ribonucleotide biosynthesis I

Identifier: PWY-6121
Pathway class: 5-Aminoimidazole Ribonucleotide Biosynthesis
Part of: superpathway of 5-aminoimidazole ribonucleotide biosynthesis; superpathway of purine nucleotides de novo biosynthesis I
Linked pathways: glycine -> glycine biosynthesis I; 5-amino-1-(5-phospho-β-D-ribosyl)imidazole -> inosine-5'-phosphate biosynthesis I
Expected taxonomic range: Bacteria; Eukaryota
